EC 1.3.1.47: alpha-santonin 1,2-reductase (BRENDA)
Reaction: 1,2-dihydrosantonin + NAD(P)+ = alpha-santonin + NAD(P)H + H+
Class: Oxidoreductases > Acting on the CH-CH group of donors > With NAD+ or NADP+ as acceptor
Synonyms: reductase,-alpha-santonin 1,2-

Naik, U.; Mavuinkurve, S. alpha-Santonin 1,2-reductase and its role in the formation of dihydrosantonin and lumisantonin by Pseudomonas cichorii S (1987), Can. J. Microbiol., 33, 658-662.
Organisms: Pseudomonas cichorii, Pseudomonas cichorii S
Protein: capable of using santonin as sole source of carbon and energy [Pseudomonas cichorii, Pseudomonas cichorii S]
Reaction and mechanism: 1,2-dihydrosantonin + NAD(P)+ = alpha-santonin + NAD(P)H + H+ (proposed mechanism) [Pseudomonas cichorii]
Natural substrates and products: alpha-santonin + NAD(P)H -> 1,2-dihydrosantonin + NAD(P)+ (degradative pathway of alpha-santonin) [Pseudomonas cichorii, Pseudomonas cichorii S]
Substrates and products: alpha-santonin + NAD(P)H -> 1,2-dihydrosantonin + NAD(P)+ [Pseudomonas cichorii, Pseudomonas cichorii S]; alpha-santonin + NADH + H+ <=> 1,2-dihydrosantonin + NAD+ [Pseudomonas cichorii, Pseudomonas cichorii S]
Cofactors: NADH [Pseudomonas cichorii]; NADPH (2fold higher reaction velocity as with NADH) [Pseudomonas cichorii]
KM: 0.044 mM for NADH [Pseudomonas cichorii]; 0.067 mM for alpha-santonin [Pseudomonas cichorii]
pH optimum: 7 (assay at) [Pseudomonas cichorii]
pH range: 6-8 (no change in activity) [Pseudomonas cichorii]
Storage: 8-10°C, activity reduced [Pseudomonas cichorii]; below 0°C, 50% loss of activity after 48 h [Pseudomonas cichorii]